Reaction: D-Glucose <-> D-Fructose (SABIO-RK)

Actinoplanes missouriensis: xylose isomerase (EC 5.3.1.5).
  - D-Glucose => D-Fructose; rate law Michaelis-Menten; recombinant; pH 7, 60 °C; concentration(unknown compound) 1 mg/ml, concentration(D-Glucose) 0.0694 to 1.318 M, Km(D-Glucose) 1.9 ± 0.3 M, kcat/Km(D-Glucose) 13.1 M^-1 s^-1, kcat 25.3 ± 2.9 s^-1
Arthrobacter sp.: xylose isomerase (EC 5.3.1.5).
  - D-Glucose => D-Fructose; rate law Michaelis-Menten; pH 8, 30 °C; concentration(unknown compound) 0.33 mg/ml, concentration(Mg2+) 0.03 M, Vmax 5.333e-05 mol s^-1 g^-1, kcat 2.317 s^-1, Km(D-Glucose) 0.225 M, kcat/Km(D-Glucose) 10.32 M^-1 s^-1
  - D-Fructose => D-Glucose; rate law Michaelis-Menten; pH 8, 30 °C; kcat/Km(D-Fructose) 9.8 M^-1 s^-1, Km(D-Fructose) 0.17 M, concentration(Mg2+) 0.03 M, concentration(D-Fructose) 0 to 1.25 M, Vmax 3.833e-05 mol s^-1 g^-1, kcat 1.667 s^-1
Arthrobacter sp.: xylose isomerase (EC 5.3.1.5), xylA (P12070). Source: D-Xylose (D-glucose) isomerase from Arthrobacter strain N.R.R.L. B3728. Purification and properties (PMID 1854338).
  - D-Glucose => D-Fructose; cofactor Mg2+; rate law Michaelis-Menten; pH 8, 60 °C; Vmax 0.0004567 mol s^-1 g^-1, kcat/Km(D-Glucose) 94.67 M^-1 s^-1, concentration(unknown compound) 0.031 mg/ml, Km(D-Glucose) 0.21 M, kcat 19.87 s^-1, concentration(Mg2+) 0.03 M
  - D-Fructose => D-Glucose; cofactor Mg2+; rate law Michaelis-Menten; pH 8, 60 °C; Vmax 0.00047 mol s^-1 g^-1, kcat 20.45 s^-1, kcat/Km(D-Fructose) 81.83 M^-1 s^-1, concentration(D-Fructose) 0 to 1.25 M, concentration(Mg2+) 0.03 M, Km(D-Fructose) 0.25 M
Bacillus coagulans: xylose isomerase (EC 5.3.1.5).
  - D-Fructose => D-Glucose; rate law Competitive inhibition; pH 8.9; Ki(Xylitol) 0.00115 M
Bacillus coagulans: xylose isomerase (EC 5.3.1.5), A0A290GAT0. Source: Kinetic studies of Mg(2+)-, Co(2+)- and Mn(2+)-activated D-xylose isomerases (PMID 1831974).
  - D-Glucose => D-Fructose; cofactor Mg2+; rate law Michaelis-Menten; pH 7, 35 °C; kcat/Km(D-Glucose) 3.2 M^-1 s^-1, Km(D-Glucose) 0.145 ± 0.00725 M, kcat 0.462 ± 0.00924 s^-1
  - D-Glucose => D-Fructose; cofactor Co2+; rate law Michaelis-Menten; pH 7, 35 °C; kcat 2.14 ± 0.043 s^-1, kcat/Km(D-Glucose) 11.3 M^-1 s^-1, Km(D-Glucose) 0.189 ± 0.00945 M
  - D-Glucose => D-Fructose; cofactor Mn2+; rate law Michaelis-Menten; pH 7, 35 °C; kcat 0.243 ± 0.00486 s^-1, Km(D-Glucose) 0.168 ± 0.0084 M, kcat/Km(D-Glucose) 1.45 M^-1 s^-1
  - D-Fructose => D-Glucose; cofactor Mg2+; rate law Michaelis-Menten; pH 7, 35 °C; Km(D-Fructose) 0.1 ± 0.005 M, kcat 0.266 ± 0.00532 s^-1, kcat/Km(D-Fructose) 2.7 M^-1 s^-1
  - D-Fructose => D-Glucose; cofactor Co2+; rate law Michaelis-Menten; pH 7, 35 °C; kcat/Km(D-Fructose) 10.4 M^-1 s^-1, Km(D-Fructose) 0.067 ± 0.00335 M, kcat 0.7 ± 0.014 s^-1
  - D-Fructose => D-Glucose; cofactor Mn2+; rate law Michaelis-Menten; pH 7, 35 °C; kcat 0.135 ± 0.0027 s^-1, Km(D-Fructose) 0.099 ± 0.00495 M, kcat/Km(D-Fructose) 1.36 M^-1 s^-1
  - D-Fructose => D-Glucose; inhibited by Xylitol; cofactor Mg2+; rate law Competitive inhibition; pH 5.7; Ki(Xylitol) 1.38e-05 M
  - D-Fructose => D-Glucose; inhibited by Xylitol; cofactor Co2+; rate law Competitive inhibition; pH 5.7; Ki(Xylitol) 0.0023 M
  - D-Fructose => D-Glucose; inhibited by Xylitol; cofactor Mg2+; rate law Competitive inhibition; pH 6; Ki(Xylitol) 7.1e-06 M
  - D-Fructose => D-Glucose; inhibited by Xylitol; cofactor Co2+; rate law Competitive inhibition; pH 6; Ki(Xylitol) 0.00114 M
  - D-Fructose => D-Glucose; inhibited by Xylitol; cofactor Mg2+; rate law Competitive inhibition; pH 6.5; Ki(Xylitol) 1.37e-05 M
  - D-Fructose => D-Glucose; inhibited by Xylitol; cofactor Mg2+; rate law Competitive inhibition; pH 7; Ki(Xylitol) 6e-05 M
  - D-Fructose => D-Glucose; inhibited by Xylitol; cofactor Co2+; rate law Competitive inhibition; pH 7; Ki(Xylitol) 0.00102 M
  - D-Fructose => D-Glucose; inhibited by Xylitol; cofactor Mn2+; rate law Competitive inhibition; pH 7; Ki(Xylitol) 0.0025 M
  - D-Fructose => D-Glucose; inhibited by Xylitol; cofactor Mg2+; rate law Competitive inhibition; pH 8; Ki(Xylitol) 0.0007 M
  - D-Fructose => D-Glucose; inhibited by Xylitol; cofactor Co2+; rate law Competitive inhibition; pH 8; Ki(Xylitol) 0.00103 M
  - D-Fructose => D-Glucose; inhibited by 5-Thio-alpha-D-xylopyranose; cofactor Mg2+; rate law Competitive inhibition; pH 6; Ki(5-Thio-alpha-D-xylopyranose) 0.0016 M
  - D-Fructose => D-Glucose; inhibited by 5-Thio-alpha-D-xylopyranose; cofactor Co2+; rate law Competitive inhibition; pH 6; Ki(5-Thio-alpha-D-xylopyranose) 0.0043 M
  - D-Fructose => D-Glucose; inhibited by 5-Thio-alpha-D-xylopyranose; cofactor Mn2+; rate law Competitive inhibition; pH 6; Ki(5-Thio-alpha-D-xylopyranose) 0.0015 M
  - D-Fructose => D-Glucose; inhibited by 5-Thio-alpha-D-xylopyranose; cofactor Mn2+; rate law Competitive inhibition; pH 8; Ki(5-Thio-alpha-D-xylopyranose) 0.0019 M
  - D-Fructose => D-Glucose; inhibited by 5-Thio-alpha-D-xylopyranose; cofactor Co2+; rate law Competitive inhibition; pH 8; Ki(5-Thio-alpha-D-xylopyranose) 0.0068 M
  - D-Fructose => D-Glucose; inhibited by 5-Thio-alpha-D-xylopyranose; cofactor Mg2+; rate law Competitive inhibition; pH 8; Ki(5-Thio-alpha-D-xylopyranose) 0.0014 M
  - D-Fructose => D-Glucose; inhibited by alpha-D-Xylopyranosyl fluoride; cofactor Mn2+; rate law Competitive inhibition; pH 7; Ki(alpha-D-Xylopyranosyl fluoride) 0.0088 M
  - D-Fructose => D-Glucose; inhibited by 1,5-Anhydroxylitol; cofactor Mn2+; rate law Competitive inhibition; pH 7; Ki(1,5-Anhydroxylitol) 0.094 M
Lactobacillus brevis: xylose isomerase (EC 5.3.1.5).
  - D-Glucose => D-Fructose; rate law Michaelis-Menten; pH 6.5, 35 °C; kcat/Km(D-Glucose) 0.64 M^-1 s^-1, kcat 0.24 ± 0.0048 s^-1, Km(D-Glucose) 0.373 ± 0.01865 M
Lactobacillus brevis: xylose isomerase (EC 5.3.1.5), xylA (P29443). Source: Kinetic studies of Mg(2+)-, Co(2+)- and Mn(2+)-activated D-xylose isomerases (PMID 1831974).
  - D-Glucose => D-Fructose; cofactor Co2+; rate law Michaelis-Menten; pH 6.5, 35 °C; kcat/Km(D-Glucose) 3 M^-1 s^-1, kcat 1.22 ± 0.024 s^-1, Km(D-Glucose) 0.412 ± 0.0206 M
  - D-Glucose => D-Fructose; cofactor Mn2+; rate law Michaelis-Menten; pH 6.5, 35 °C; kcat 1.1 ± 0.022 s^-1, Km(D-Glucose) 0.656 ± 0.0328 M, kcat/Km(D-Glucose) 1.68 M^-1 s^-1
  - D-Fructose => D-Glucose; cofactor Mg2+; rate law Michaelis-Menten; pH 6.5, 35 °C; Km(D-Fructose) 0.397 ± 0.01985 M, kcat/Km(D-Fructose) 0.64 M^-1 s^-1, kcat 0.253 ± 0.00506 s^-1
  - D-Fructose => D-Glucose; cofactor Co2+; rate law Michaelis-Menten; pH 6.5, 35 °C; Km(D-Fructose) 0.232 ± 0.0116 M, kcat/Km(D-Fructose) 2.4 M^-1 s^-1, kcat 0.55 ± 0.011 s^-1
  - D-Fructose => D-Glucose; cofactor Mn2+; rate law Michaelis-Menten; pH 6.5, 35 °C; kcat 0.65 ± 0.013 s^-1, kcat/Km(D-Fructose) 1.53 M^-1 s^-1, Km(D-Fructose) 0.424 ± 0.0211 M
  - D-Fructose => D-Glucose; inhibited by Xylitol; cofactor Mg2+; rate law Competitive inhibition; pH 6; Ki(Xylitol) 1.29e-05 M
  - D-Fructose => D-Glucose; inhibited by Xylitol; cofactor Co2+; rate law Competitive inhibition; pH 6; Ki(Xylitol) 0.0052 M
  - D-Fructose => D-Glucose; inhibited by Xylitol; cofactor Mn2+; rate law Competitive inhibition; pH 6; Ki(Xylitol) 0.0015 M
  - D-Fructose => D-Glucose; inhibited by Xylitol; cofactor Mg2+; rate law Competitive inhibition; pH 8; Ki(Xylitol) 0.003 M
  - D-Fructose => D-Glucose; inhibited by Xylitol; cofactor Co2+; rate law Competitive inhibition; pH 8; Ki(Xylitol) 0.0052 M
  - D-Fructose => D-Glucose; inhibited by Xylitol; cofactor Mn2+; rate law Competitive inhibition; pH 8; Ki(Xylitol) 0.0029 M
  - D-Fructose => D-Glucose; inhibited by 5-Thio-alpha-D-xylopyranose; cofactor Mn2+; rate law Competitive inhibition; pH 6.3; Ki(5-Thio-alpha-D-xylopyranose) 0.0063 M
Lactococcus lactis subsp. lactis: xylose isomerase (EC 5.3.1.5), xylA (Q9CFG7). Source: Kinetic studies of Mg(2+)-, Co(2+)- and Mn(2+)-activated D-xylose isomerases (PMID 1831974).
  - D-Glucose => D-Fructose; cofactor Mg2+; rate law Michaelis-Menten; pH 7.5, 35 °C; kcat 0.42 ± 0.0084 s^-1, kcat/Km(D-Glucose) 0.85 M^-1 s^-1, Km(D-Glucose) 0.493 ± 0.02465 M
  - D-Glucose => D-Fructose; cofactor Co2+; rate law Michaelis-Menten; pH 7.5, 35 °C; kcat/Km(D-Glucose) 3.5 M^-1 s^-1, Km(D-Glucose) 0.574 ± 0.0287 M, kcat 2.01 ± 0.04 s^-1
  - D-Glucose => D-Fructose; cofactor Mn2+; rate law Michaelis-Menten; pH 7.5, 35 °C; Km(D-Glucose) 1 M
  - D-Fructose => D-Glucose; cofactor Mg2+; rate law Michaelis-Menten; pH 7.5, 35 °C; kcat/Km(D-Fructose) 0.74 M^-1 s^-1, Km(D-Fructose) 0.098 ± 0.0049 M, kcat 0.073 ± 0.00146 s^-1
  - D-Fructose => D-Glucose; cofactor Co2+; rate law Michaelis-Menten; pH 7.5, 35 °C; kcat 0.406 ± 0.00812 s^-1, kcat/Km(D-Fructose) 3 M^-1 s^-1, Km(D-Fructose) 0.135 ± 0.00675 M
  - D-Fructose => D-Glucose; cofactor Mn2+; rate law Michaelis-Menten; pH 7.5, 35 °C; Km(D-Fructose) 1 M
  - D-Fructose => D-Glucose; inhibited by Xylitol; cofactor Mg2+; rate law Competitive inhibition; pH 6; Ki(Xylitol) 1.32e-05 M
  - D-Fructose => D-Glucose; inhibited by Xylitol; cofactor Co2+; rate law Competitive inhibition; pH 6; Ki(Xylitol) 0.007 M
  - D-Fructose => D-Glucose; inhibited by Xylitol; cofactor Mg2+; rate law Competitive inhibition; pH 8; Ki(Xylitol) 0.0025 M
  - D-Fructose => D-Glucose; inhibited by Xylitol; cofactor Co2+; rate law Competitive inhibition; pH 8; Ki(Xylitol) 0.0047 M
  - D-Fructose => D-Glucose; inhibited by 5-Thio-alpha-D-xylopyranose; cofactor Mn2+; rate law Competitive inhibition; pH 7.5; Ki(5-Thio-alpha-D-xylopyranose) 0.0051 M
Saccharomyces cerevisiae: glucose-6-phosphate isomerase (EC 5.3.1.9).
  - D-Fructose => D-Glucose; rate law Catalytic activation; pH 7; concentration(D-Fructose) 0.4 M, Activation constant(Arsenate) 0.25 M, concentration(Arsenate) 0 to 0.2 M, concentration(unknown compound) 0.000375 mg/ml
Streptomyces sp.: xylose isomerase (EC 5.3.1.5).
  - D-Glucose => D-Fructose; rate law Michaelis-Menten; pH 8, 35 °C; kcat/Km(D-Glucose) 0.59 M^-1 s^-1, kcat 0.56 ± 0.011 s^-1, Km(D-Glucose) 0.95 ± 0.0475 M
  - D-Fructose => D-Glucose; rate law Competitive inhibition; pH 8; Ki(1,5-Anhydroxylitol) 0.256 M
Streptomyces sp.: xylose isomerase (EC 5.3.1.5). Source: Kinetic studies of Mg(2+)-, Co(2+)- and Mn(2+)-activated D-xylose isomerases (PMID 1831974).
  - D-Glucose => D-Fructose; cofactor Mg2+; rate law Michaelis-Menten; pH 8, 35 °C; kcat/Km(D-Glucose) 17.7 M^-1 s^-1, Km(D-Glucose) 0.145 ± 0.00725 M, kcat 2.57 ± 0.051 s^-1
  - D-Glucose => D-Fructose; cofactor Co2+; rate law Michaelis-Menten; pH 8, 35 °C; kcat 1.63 ± 0.033 s^-1, kcat/Km(D-Glucose) 4.4 M^-1 s^-1, Km(D-Glucose) 0.374 ± 0.0187 M
  - D-Fructose => D-Glucose; cofactor Mg2+; rate law Michaelis-Menten; pH 8, 35 °C; Km(D-Fructose) 0.13 ± 0.0065 M, kcat 2.69 ± 0.054 s^-1, kcat/Km(D-Fructose) 21 M^-1 s^-1
  - D-Fructose => D-Glucose; cofactor Co2+; rate law Michaelis-Menten; pH 8, 35 °C; kcat/Km(D-Fructose) 3.9 M^-1 s^-1, Km(D-Fructose) 1.07 ± 0.0535 M, kcat 4.2 ± 0.084 s^-1
  - D-Fructose => D-Glucose; cofactor Mn2+; rate law Michaelis-Menten; pH 8, 35 °C; kcat/Km(D-Fructose) 0.57 M^-1 s^-1, Km(D-Fructose) 0.752 ± 0.0376 M, kcat 0.428 ± 0.00856 s^-1
  - D-Fructose => D-Glucose; inhibited by Xylitol; cofactor Mg2+; rate law Competitive inhibition; pH 5.8; Ki(Xylitol) 1.19e-05 M
  - D-Fructose => D-Glucose; inhibited by Xylitol; cofactor Mg2+; rate law Competitive inhibition; pH 6; Ki(Xylitol) 1.14e-05 M
  - D-Fructose => D-Glucose; inhibited by Xylitol; cofactor Co2+; rate law Competitive inhibition; pH 6; Ki(Xylitol) 0.0065 M
  - D-Fructose => D-Glucose; inhibited by Xylitol; cofactor Mn2+; rate law Competitive inhibition; pH 6; Ki(Xylitol) 0.00089 M
  - D-Fructose => D-Glucose; inhibited by Xylitol; cofactor Mg2+; rate law Competitive inhibition; pH 6.4; Ki(Xylitol) 4.8e-06 M
  - D-Fructose => D-Glucose; inhibited by Xylitol; cofactor Mg2+; rate law Competitive inhibition; pH 6.7; Ki(Xylitol) 1.38e-05 M
  - D-Fructose => D-Glucose; inhibited by Xylitol; cofactor Mg2+; rate law Competitive inhibition; pH 7.1; Ki(Xylitol) 2.6e-05 M
  - D-Fructose => D-Glucose; inhibited by Xylitol; cofactor Mg2+; rate law Competitive inhibition; pH 7.5; Ki(Xylitol) 7.5e-05 M
  - D-Fructose => D-Glucose; inhibited by Xylitol; cofactor Mg2+; rate law Competitive inhibition; pH 8.3; Ki(Xylitol) 0.00017 M
  - D-Fructose => D-Glucose; inhibited by Xylitol; cofactor Co2+; rate law Competitive inhibition; pH 8.3; Ki(Xylitol) 0.0027 M
  - D-Fructose => D-Glucose; inhibited by Xylitol; cofactor Mg2+; rate law Competitive inhibition; pH 8.9; Ki(Xylitol) 0.00024 M
  - D-Fructose => D-Glucose; inhibited by 5-Thio-alpha-D-xylopyranose; cofactor Mg2+; rate law Competitive inhibition; pH 6; Ki(5-Thio-alpha-D-xylopyranose) 0.056 M
  - D-Fructose => D-Glucose; inhibited by 5-Thio-alpha-D-xylopyranose; cofactor Mg2+; rate law Competitive inhibition; pH 8; Ki(5-Thio-alpha-D-xylopyranose) 0.017 M
  - D-Fructose => D-Glucose; inhibited by 5-Thio-alpha-D-xylopyranose; cofactor Co2+; rate law Competitive inhibition; pH 8; Ki(5-Thio-alpha-D-xylopyranose) 0.088 M
  - D-Fructose => D-Glucose; inhibited by 5-Thio-alpha-D-xylopyranose; cofactor Co2+; rate law Competitive inhibition; pH 6; Ki(5-Thio-alpha-D-xylopyranose) 0.104 M
  - D-Fructose => D-Glucose; inhibited by 5-Thio-alpha-D-xylopyranose; cofactor Mn2+; rate law Competitive inhibition; pH 6; Ki(5-Thio-alpha-D-xylopyranose) 0.01 M
  - D-Fructose => D-Glucose; inhibited by 5-Thio-alpha-D-xylopyranose; cofactor Mn2+; rate law Competitive inhibition; pH 8; Ki(5-Thio-alpha-D-xylopyranose) 0.026 M
  - D-Fructose => D-Glucose; inhibited by alpha-D-Xylopyranosyl fluoride; cofactor Mg2+; rate law Competitive inhibition; pH 8; Ki(alpha-D-Xylopyranosyl fluoride) 0.016 M
Streptomyces sp.: xylose isomerase (EC 5.3.1.5). Source: Kinetic and magnetic resonance studies of the mechanism of D-xylose isomerase. I. Binary and ternary complexes with manganese(II), substrates, and inhibitors (PMID 4335859).
  - D-Glucose => D-Fructose; activated by Mn2+; pH 6, 26 °C; concentration(D-Glucose) 0 to 0.06 M, Km(D-Glucose) 0.087 M
Streptomyces violaceoruber: xylose isomerase (EC 5.3.1.5).
  - D-Glucose => D-Fructose; rate law Michaelis-Menten; pH 8, 35 °C; kcat/Km(D-Glucose) 0.29 M^-1 s^-1, kcat 0.3 ± 0.006 s^-1, Km(D-Glucose) 1.039 ± 0.05195 M
Streptomyces violaceoruber: xylose isomerase (EC 5.3.1.5), xylA (P14405). Source: Kinetic studies of Mg(2+)-, Co(2+)- and Mn(2+)-activated D-xylose isomerases (PMID 1831974).
  - D-Glucose => D-Fructose; cofactor Mg2+; rate law Michaelis-Menten; pH 8, 35 °C; kcat/Km(D-Glucose) 14.2 M^-1 s^-1, Km(D-Glucose) 0.166 ± 0.0083 M, kcat 2.35 ± 0.047 s^-1
  - D-Glucose => D-Fructose; cofactor Co2+; rate law Michaelis-Menten; pH 8, 35 °C; kcat/Km(D-Glucose) 4.2 M^-1 s^-1, kcat 1.43 ± 0.029 s^-1, Km(D-Glucose) 0.339 ± 0.01695 M
  - D-Fructose => D-Glucose; cofactor Mg2+; rate law Michaelis-Menten; pH 8, 35 °C; kcat/Km(D-Fructose) 11.3 M^-1 s^-1, Km(D-Fructose) 0.175 ± 0.00875 M, kcat 1.97 ± 0.039 s^-1
  - D-Fructose => D-Glucose; cofactor Co2+; rate law Michaelis-Menten; pH 8, 35 °C; Km(D-Fructose) 0.9 ± 0.045 M, kcat 4.02 ± 0.08 s^-1, kcat/Km(D-Fructose) 4.5 M^-1 s^-1
  - D-Fructose => D-Glucose; cofactor Mn2+; rate law Michaelis-Menten; pH 8, 35 °C; kcat/Km(D-Fructose) 0.32 M^-1 s^-1, kcat 0.278 ± 0.00556 s^-1, Km(D-Fructose) 0.88 ± 0.044 M
  - D-Fructose => D-Glucose; inhibited by Xylitol; cofactor Mg2+; rate law Competitive inhibition; pH 6; Ki(Xylitol) 9.3e-06 M
  - D-Fructose => D-Glucose; inhibited by Xylitol; cofactor Co2+; rate law Competitive inhibition; pH 6; Ki(Xylitol) 0.0075 M
  - D-Fructose => D-Glucose; inhibited by Xylitol; cofactor Mn2+; rate law Competitive inhibition; pH 6; Ki(Xylitol) 0.00067 M
  - D-Fructose => D-Glucose; inhibited by Xylitol; cofactor Mg2+; rate law Competitive inhibition; pH 8; Ki(Xylitol) 0.00017 M
  - D-Fructose => D-Glucose; inhibited by Xylitol; cofactor Co2+; rate law Competitive inhibition; pH 8; Ki(Xylitol) 0.0028 M
Thermoanaerobacterium sp.: xylose isomerase (EC 5.3.1.5), P77995. Source: Purification and cloning of a thermostable xylose (glucose) isomerase with an acidic pH optimum from Thermoanaerobacterium strain JW/SL-YS 489 (PMID 8830690).
  - D-Glucose => D-Fructose; rate law Michaelis-Menten; recombinant; pH 6.5, 65 °C; Vmax 0.0001 katal g^-1, Km(D-Glucose) 0.13 M
  - D-Fructose => D-Glucose; rate law Michaelis-Menten; recombinant; pH 6.5, 65 °C; Km(D-Fructose) 0.055 M, Vmax 4.333e-05 katal g^-1
Thermoanaerobacterium thermosulfurigenes: xylose isomerase (EC 5.3.1.5), xylA (P19148). Source: Catalytic mechanism of xylose (glucose) isomerase from Clostridium thermosulfurogenes. Characterization of the structural gene and function of active site histidine (PMID 2229064).
  - D-Glucose => D-Fructose; rate law Michaelis-Menten; recombinant; pH 7, 65 °C; concentration(D-Glucose) 0 to 0.8 M, Vmax 8.833e-05 ± 5e-06 mol s^-1 g^-1, Km(D-Glucose) 0.142 ± 0.021 M
  - D-Glucose => D-Fructose
  - D-Fructose => D-Glucose
Thermus thermophilus: xylose isomerase (EC 5.3.1.5), xylA (P26997). Source: Cold adaptation of xylose isomerase from Thermus thermophilus through random PCR mutagenesis. Gene cloning and protein characterization (PMID 11784309).
  - D-Glucose => D-Fructose; activated by Mn2+; rate law Michaelis-Menten; recombinant; pH 7, 60 °C; kcat/Km(D-Glucose) 110 M^-1 s^-1, concentration(D-Glucose) 0 to 0.7 M, Km(D-Glucose) 0.1468 ± 0.0123 M, kcat 16.3 s^-1, concentration(Mn2+) 0.01 M
  - D-Glucose => D-Fructose; activated by Mn2+